Inosine-5'-monophosphate dehydrogenase (guaB, b2508, UniProt P0ADG7); also called IMP dehydrogenase, IMPD, IMPDH

Organism: Escherichia coli K-12 MG1655
EC: 1.1.1.205
General function: Involved in catalytic activity
Specific function: Inosine 5'-phosphate + NAD(+) + H(2)O = xanthosine 5'-phosphate + NADH

Reactions
6-Thioinosine-5'-monophosphate + NAD + Water <=> 6-Thioxanthine 5'-monophosphate + NADH + Hydrogen ion

Pathways
purine nucleotides de novo biosynthesis (PW000910); purine nucleotides de novo biosynthesis 1435709748 (PW000960); purine nucleotides de novo biosynthesis 2 (PW002033)

Metabolites
Hydrogen ion; Inosinic acid; NAD; NADH; Water; Xanthylic acid

Gene Ontology
Function: catalytic activity; IMP dehydrogenase activity; oxidoreductase activity; oxidoreductase activity, acting on CH-OH group of donors; oxidoreductase activity, acting on the CH-OH group of donors, NAD or NADP as acceptor
Process: metabolic process; oxidation reduction

References
PMID 9278503, PMID 16738553, PMID 9298646, PMID 9629924, PMID 1736096, PMID 2998937, PMID 2860637, PMID 9600841, PMID 9205837, PMID 18723842